EC 6.2.1.53: L-proline--[L-prolyl-carrier protein] ligase

Class: Ligases (EC 6.-.-.-) > Forming carbon-sulfur bonds (EC 6.2.-.-) > Acid--thiol ligases (EC 6.2.1.-)
Reaction catalysed:
- holo-[peptidyl-carrier protein] + L-proline + ATP = L-prolyl-[peptidyl-carrier protein] + AMP + diphosphate
Rhea reactions: holo-[peptidyl-carrier protein] + L-proline + ATP = L-prolyl-[peptidyl-carrier protein] + AMP + diphosphate (RHEA:11656)
Comments:
- The enzyme participates in the biosynthesis of several pyrrole-containing compounds, such as undecylprodigiosin, prodigiosin, pyoluteorin, and coumermycin A1.
- It catalyzes the activation of L-proline to an adenylate form, followed by its transfer to the 4'-phosphopantheine moiety of an L-prolyl-carrier protein.
Pathways recorded on its proteins:
- Secondary metabolite biosynthesis (1)
- Antibiotic biosynthesis; prodigiosin biosynthesis (1)

Swiss-Prot proteins (4 in 4 organisms):
- Aspergillus aculeatus (strain ATCC 16872 / CBS 172.66 / WB 5094): aneB (A0A1L9WUW3)
- Prodigiosinella confusarubida (Serratia sp. (strain ATCC 39006)): pigI (Q5W263)
- Pseudomonas fluorescens (strain ATCC BAA-477 / NRRL B-23932 / Pf-5): pltF (Q4KCY5)
- Streptomyces coelicolor (strain ATCC BAA-471 / A3(2) / M145): redM (O54154)
